A KEGG ortholog group

Reactions catalysed
  Formylmethanofuran + 2 Oxidized ferredoxin + H2O <=> Methanofuran + 2 Reduced ferredoxin + CO2 + 2 H+ (R03015)
  Formylmethanofuran + H2O <=> Formate + Methanofuran (R08060)

Pathways
  Methane metabolism (map00680)
  Metabolic pathways (map01100)
  Microbial metabolism in diverse environments (map01120)
  Carbon metabolism (map01200)

Modules
  Methanogenesis, CO2 => methane (M00567)

Functional classification
  Enzymes > 1. Oxidoreductases > 1.2  Acting on the aldehyde or oxo group of donors > 1.2.7  With an iron-sulfur protein as acceptor > 1.2.7.12  formylmethanofuran dehydrogenase

This ortholog is formylmethanofuran dehydrogenase subunit B.
KEGG ortholog K00201
Symbol: fwdB, fmdB
EC: 1.2.7.12

Cross-references
  RN: R03015 R08060
  COG: COG1029
  GO: 0018493

References
  Hochheimer A et al. The tungsten formylmethanofuran dehydrogenase from Methanobacterium thermoautotrophicum contains sequence motifs characteristic for enzymes containing molybdopterin dinucleotide. Eur J Biochem 234:910-20 (1995) PMID:8575452
  Vorholt JA et al. A polyferredoxin with eight [4Fe-4S] clusters as a subunit of molybdenum formylmethanofuran dehydrogenase from Methanosarcina barkeri. Eur J Biochem 236:309-17 (1996) PMID:8617280
